Pathway figure: Related metabolic pathways in cyp5011A1KO compared with WT
Paper: Metabolomics’ Change Under β-Cypermethrin Stress and Detoxification Role of CYP5011A1 in Tetrahymena thermophila. Wenyong Zhang, et al. Metabolites. 2025 Mar;15(3). PMC11944115, F8

Caption: Schematic diagram of related metabolic pathways in cyp5011A1KO compared with WT. Differential metabolites are marked in blue text with colored square box in schematic diagram. The colors within the square boxes indicate the metabolites’ level in cells. Arrows represent the direction of reactions. Dotted black solid arrows indicate metabolites that indirectly participate in reaction steps, while dashed black hollow arrows indicate metabolites involved in other metabolic pathways. Dotted rectangles with rounded corners represent the metabolic pathways
